MNXR174509: histone deacetylase

Reaction: N(6)-acetyl-L-lysine (MNXM1574) + Deacetylated-histones (MNXM507582) = Acetylated-histones (MNXM491028)
Not balanced or not checked.
Compounds:
- N(6)-acetyl-L-lysine (MNXM1574; chebi:58260), C8H16N2O3, charge 0, SMILES CC(=O)NCCCC[C@H]([NH3+])C(=O)[O-]
- Deacetylated-histones (MNXM507582; seedM:cpd26926)
- Acetylated-histones (MNXM491028; seedM:cpd22294)
EC numbers: 3.5.1.98 (histone deacetylase)

The same reaction in each source database:
- ModelSEED rxn18178 (histone deacetylase; 3.5.1.98-RXN.c; HDAC; histone amidohydrolase): Acetylated-histones = N6-acetyl-L-lysine + Deacetylated-histones
